Tetrahydrofolylpolyglutamate biosynthetic process 2 (Mouse)
GO-CAM causal activity model. Organism: Mus musculus.
Gene products: Dhfr, Fpgs, Slc25a32, Slc46a1

Activities:
1. folic acid transmembrane transporter activity, enabled by Slc25a32 [sequence orthology: PMID 21768094]
   ends in: mitochondrial matrix [PMID 10978331]
   occurs in: mitochondrial inner membrane [PMID 10978331]
   part of: tetrahydrofolylpolyglutamate biosynthetic process
   primary input: (6S)-5,6,7,8-tetrahydrofolate(2-)
   starts from: cytosol [PMID 10978331]
   is causally upstream of step 2 (Fpgs tetrahydrofolylpolyglutamate synthase activity)
2. tetrahydrofolylpolyglutamate synthase activity, enabled by Fpgs [direct assay: PMID 9054377]
   (6S)-5,6,7,8-tetrahydrofolic acid + L-glutamate(1-) + ATP(4-) => tetrahydrofolyl-poly(glutamic acid) macromolecule + hydrogenphosphate + ADP(3-)
   occurs in: mitochondrial matrix [PMID 24532667]
   part of: tetrahydrofolylpolyglutamate biosynthetic process [PMID 9054377]
3. folic acid transmembrane transporter activity, enabled by Slc46a1 [direct assay: PMID 17962486]
   ends in: extracellular region [PMID 17962486]
   occurs in: plasma membrane [PMID 17962486]
   part of: tetrahydrofolate biosynthetic process (part of tetrahydrofolylpolyglutamate biosynthetic process) [PMID 17962486]
   primary input: folic acid [PMID 17962486]
   starts from: cytosol [PMID 17962486]
   is causally upstream of step 4 (Dhfr folate reductase activity)
4. folate reductase activity, enabled by Dhfr [direct assay: PMID 730776]
   hydron + folic acid + NADPH(4-) => dihydrofolate(2-) + NADP(3-)
   occurs in: cytosol [PMID 730776]
   part of: tetrahydrofolate biosynthetic process (part of tetrahydrofolylpolyglutamate biosynthetic process) [PMID 730776]
   provides input for step 5 (Dhfr dihydrofolate reductase activity)
5. dihydrofolate reductase activity, enabled by Dhfr [direct assay: PMID 360074]
   hydron + dihydrofolate(2-) + NADPH(4-) => NADP(3-)
   occurs in: cytosol [PMID 730776]
   part of: tetrahydrofolate biosynthetic process (part of tetrahydrofolylpolyglutamate biosynthetic process) [PMID 360074]
   primary output: (6S)-5,6,7,8-tetrahydrofolate(2-)